Pathway: D-alanine biosynthesis
Organism: Halorhodospira halophila (strain DSM 244 / SL1) (Ectothiorhodospira halophila (strain DSM 244 / SL1))

Class: Amino-acid biosynthesis

Sub-pathway: D-alanine from L-alanine
Step 1 of 1: Alanine racemase, gene alr (Hhal_0652), UniProt A1WUS2, EC 5.1.1.1
  L-alanine = D-alanine [RHEA:20249]
  Cofactors: pyridoxal 5'-phosphate
  Function: Catalyzes the interconversion of L-alanine and D-alanine. May also act on other amino acids.
  Evidence for the pathway: by sequence model
